Reaction catalysed:
- resorcinol + NADPH + O2 + H(+) = benzene-1,2,4-triol + NADP(+) + H2O
Rhea reactions: resorcinol + NADPH + O2 + H(+) = benzene-1,2,4-triol + NADP(+) + H2O (RHEA:48828)
Pathways recorded on its proteins:
- Aromatic compound metabolism (1)

Swiss-Prot proteins (1 in 1 organisms):
- Corynebacterium glutamicum (strain ATCC 13032 / DSM 20300 / JCM 1318 / BCRC 11384 / CCUG 27702 / LMG 3730 / NBRC 12168 / NCIMB 10025 / NRRL B-2784 / 534): Cgl1158 (Q8NR94)

This is EC 1.14.13.219, resorcinol 4-hydroxylase (NADPH).
Class: Oxidoreductases (EC 1.-.-.-) > Acting on paired donors, with incorporation or reduction of molecular oxygen. The oxygen incorporated need not be derived from O2 (EC 1.14.-.-) > With NADH or NADPH as one donor, and incorporation of one atom of oxygen (EC 1.14.13.-)
Comments:
- The enzyme, characterized from the bacterium Corynebacterium glutamicum, is a single-component hydroxylase.
- The enzyme has no activity with NADH. cf. EC 1.14.13.220 and EC 1.14.14.27.
